GLS+SLC1A2
Organism: Homo sapiens

Receptors in cell-cell communication lists:
GRIA1 (Glutamate receptor 1): listed by OmniPath ligrecextra; PMID 24155668, 14612154
GRIA2 (Glutamate receptor 2): listed by OmniPath ligrecextra; PMID 24155668, 14612154
GRIA3 (Glutamate receptor 3): listed by OmniPath ligrecextra; PMID 24155668, 14612154
GRIA4 (Glutamate receptor 4): listed by OmniPath ligrecextra; PMID 24155668, 14612154
GRIK1 (Glutamate receptor ionotropic, kainate 1): listed by OmniPath ligrecextra; PMID 24155668, 14612154
GRIK1+GRIK4: listed by OmniPath ligrecextra; PMID 31776169, 32594024, 24155668
GRIK1+GRIK5: listed by OmniPath ligrecextra; PMID 31776169, 32594024, 24155668
GRIK2 (Glutamate receptor ionotropic, kainate 2): listed by OmniPath ligrecextra; PMID 24155668, 14612154
GRIK2+GRIK4: listed by OmniPath ligrecextra; PMID 31776169, 32594024, 24155668
GRIK2+GRIK5: listed by OmniPath ligrecextra; PMID 31776169, 32594024, 24155668
GRIK3 (Glutamate receptor ionotropic, kainate 3): listed by OmniPath ligrecextra; PMID 24155668, 14612154
GRIK3+GRIK4: listed by OmniPath ligrecextra; PMID 31776169, 32594024, 24155668
GRIK3+GRIK5: listed by OmniPath ligrecextra; PMID 31776169, 32594024, 24155668
GRIN1+GRIN2A: listed by OmniPath ligrecextra; PMID 31776169, 32594024, 24155668
GRIN1+GRIN2B: listed by OmniPath ligrecextra; PMID 31776169, 32594024, 24155668
GRIN1+GRIN2C: listed by OmniPath ligrecextra; PMID 31776169, 32594024, 24155668
GRIN1+GRIN2D: listed by OmniPath ligrecextra; PMID 31776169, 32594024, 24155668
GRM1 (Metabotropic glutamate receptor 1): listed by OmniPath ligrecextra; PMID 24155668, 14612154
GRM2 (Metabotropic glutamate receptor 2): listed by OmniPath ligrecextra; PMID 24155668, 14612154
GRM3 (Metabotropic glutamate receptor 3): listed by OmniPath ligrecextra; PMID 24155668, 14612154
GRM4 (Metabotropic glutamate receptor 4): listed by OmniPath ligrecextra; PMID 24155668, 14612154
GRM5 (Metabotropic glutamate receptor 5): listed by OmniPath ligrecextra; PMID 24155668, 14612154
GRM6 (Metabotropic glutamate receptor 6): listed by OmniPath ligrecextra; PMID 24155668, 14612154
GRM7 (Metabotropic glutamate receptor 7): listed by OmniPath ligrecextra; PMID 24155668, 14612154
GRM8 (Metabotropic glutamate receptor 8): listed by OmniPath ligrecextra; PMID 24155668, 14612154